Organism: Francisella tularensis subsp. holarctica (strain FTNF002-00 / FTA)

Sub-pathway: L-leucine from 3-methyl-2-oxobutanoate
Step 2 of 4: 3-isopropylmalate dehydratase small subunit, gene leuD (FTA_1998), UniProt A7NES0, EC 4.2.1.33
  (2R,3S)-3-isopropylmalate = (2S)-2-isopropylmalate [RHEA:32287]
  Function: Catalyzes the isomerization between 2-isopropylmalate and 3-isopropylmalate, via the formation of 2-isopropylmaleate.
  Evidence for the pathway: by sequence model

Pathway: L-leucine biosynthesis (amino-acid biosynthesis) in Francisella tularensis subsp. holarctica (strain FTNF002-00 / FTA).
